Participants:
- 2-deoxy-D-ribose 5-phosphate [2-deoxy-D-ribofuranose 5-phosphate(2−)]: CHEBI:62877; formula C5H9O7P, charge -2; SMILES O=P([O-])([O-])OC[C@H]1OC(O)C[C@@H]1O
- H2O [water]: CHEBI:15377; formula H2O, charge 0; SMILES O
- 2-deoxy-D-ribose [2-deoxy-D-ribofuranose]: CHEBI:90761; formula C5H10O4, charge 0; SMILES OC[C@H]1OC(O)C[C@@H]1O
- phosphate [hydrogenphosphate]: CHEBI:43474; formula HO4P, charge -2; SMILES O=P([O-])([O-])O
Reaction SMILES (left to right): O=P([O-])([O-])OC[C@H]1OC(O)C[C@@H]1O.[H]O[H]>>OC[C@H]1OC(O)C[C@@H]1O.O=P([O-])([O-])O
Status: approved, chemically balanced.

Enzymes curated in Swiss-Prot (1 proteins, 1 organisms):
- Arabidopsis thaliana (Mouse-ear cress): SGPP, 2-deoxyglucose-6-phosphatase (Q9ZVJ5; physiological direction left-to-right; experimental; PMID:23179445)

Literature: PMID:23179445

These participants make up RHEA:87267: 2-deoxy-D-ribose 5-phosphate + H2O = 2-deoxy-D-ribose + phosphate
Cross-references: EcoCyc RXN-19383; MetaCyc RXN-19383
